APP trafficking and co-residence with secretases
Modifications and Trafficking of APP in the Pathogenesis of Alzheimer’s Disease. Xin Wang, et al. Front Mol Neurosci. 2017;10:294. PMC5605621, F2

APP trafficking and co-residence with secretases. After synthesized in the membrane-bound polysomes, the N-terminal signal peptide is removed during its translocation into the endoplasmic reticulum (ER). N-glycosylation (N-Gly) and palmitoylation (Pal) is crucial for APP transporting to the Golgi apparatus and Trans-Golgi-Network (TGN), while O-glycosylation (O-Gly) in Golgi apparatus is essential for APP transporting to the plasma membrane (PM). The uncleaved APP is rapidly internalized by the endosome and sorted into three pathways. Most APP is sorted into late endosome-lysosome pathway for degradation while a small fraction of APP is recycled back to the PM or retrograded to the TGN. Moreover, the co-residence of APP with secretases (e.g., α-, β-, γ-secretase) along the secretory pathway might contribute to the APP processing and Aβ generation.
